Synaptic regulation of social behavior enabled by necab2 Drer
Organism: Danio rerio
Type: Gene Ontology causal activity model

Activities:
1. activity of necab2 [mutant phenotype: PMID 35909444]
   is causally upstream of or within regulation of synaptic transmission, GABAergic [mutant phenotype: PMID 35909444]
2. activity of necab2 [mutant phenotype: PMID 35909444]
   is causally upstream of or within synaptic transmission, glutamatergic [mutant phenotype: PMID 35909444]
3. activity of necab2 [mutant phenotype: PMID 35909444]
   is causally upstream of or within psychomotor behavior [mutant phenotype: PMID 35909444]
4. activity of necab2 [mutant phenotype: PMID 35909444]
   is causally upstream of or within social behavior [mutant phenotype: PMID 35909444]

Gene products: necab2